Possible Homo sapiens genes, matched automatically to the figure's text: PPIA, CFL1, CRP, IDH1, SERPINB1, UBC, EZR, GSR, GSTP1, CAT, GSTA2, CTSD

Caption: Ingenuity Pathway analysis of lung cancer and/or COPD versus controls revealed NF-κB as a major foundation.
Paper: Identification of Oxidative Stress Related Proteins as Biomarkers for Lung Cancer and Chronic Obstructive Pulmonary Disease in Bronchoalveolar Lavage. Maria Dolores Pastor, et al. Int J Mol Sci. 2013 Feb;14(2):3440-3455. PMC3588051, Figure 3
Pathway figure: Ingenuity Pathway analysis of lung cancer and/or COPD versus controls revealed NFKB as a major foundation
